Organism: Escherichia coli K-12
Assembly: Heteropentamer

Components:
- dppD (Dipeptide transport ATP-binding protein DppD, UniProt P0AAG0), 1 copy
- dppB (Dipeptide transport system permease protein DppB, UniProt P0AEF8), 1 copy
- dppC (Dipeptide transport system permease protein DppC, UniProt P0AEG1), 1 copy
- dppA (Dipeptide-binding protein, UniProt P23847), 1 copy
- dppF (Dipeptide transport ATP-binding protein DppF, UniProt P37313), 1 copy

Ligands: Dipeptide (CHEBI:46761); Heme (CHEBI:30413); Delta-aminolevulinic acid (CHEBI:17549)
EC: 7.4.2.9
Rhea reactions: RHEA:23120
Evidence: biological system reconstruction evidence based on inference from background scientific knowledge used in manual assertion (ECO:0005547)
References: PMID 18634750, PMID 21705338, PMID 16905647, PMID 11147841

Complex: Heme/dipeptide ABC transporter complex, dppA variant
Complex Portal accession: CPX-4345
Also called: Dipeptide permease DppABCDF complex

High affinity peptide transporter which has a preference for dipeptides. Member of the ATP-binding cassette (ABC) superfamily of transporters, prokaryote-type (PK-type) subfamily. Also transports heme and the heme precursor delta-aminolevulinic acid (ALA, CHEBI:17549), though it should be noted that the Escherichia coli K12 laboratory strain is missing a heme outer membrane receptor. The dpp operon is up-regulated during exponential growth.

Properties: ATP-binding cassette (ABC) transporters are integral membrane proteins that actively transport molecules across the lipid membrane against a concentration gradient, using the energy derived from the hydrolysis of ATP. ABC transporters are composed of two transmembrane domains (TMDs) which are the integral membrane proteins and two nucleotide binding domain (NBDs) proteins associated with the TMDs on one side of the membrane. The TMDs form the transport channel and consist of several membrane-spanning alpha-helices. The NBDs bind and hydrolyse ATP. ATP binding induces conformational changes in the NBDs, forcing them into closer contact and forming the characteristic nucleotide sandwich dimer. This then causes a conformational change in the TMDs which results in the opening of the transport channel. The PK-type ABC transporters are importers that require additional periplasmic binding proteins to recruit substrates from the extracellular space and deliver them to the core transporter. Typically each component in PK-type ABC transporters is a separate protein, arising from an individual gene in an operon coding for the complete transporter.

Gene Ontology: membrane (GO:0016020); ATP-binding cassette (ABC) transporter complex, substrate-binding subunit-containing (GO:0055052); ATP binding (GO:0005524); ATPase-coupled transmembrane transporter activity (GO:0042626); peptide binding (GO:0042277); dipeptide transport (GO:0042938); heme transmembrane transport (GO:0035351); ATPase-coupled heme transmembrane transporter activity (GO:0015439); heme binding (GO:0020037)